# RNA 3'-terminal-phosphate cyclase (ATP)
EC 6.5.1.4
Class: Ligases > Forming phosphoric-ester bonds > Ligases that form phosphoric-ester bonds (only sub-subclass identified to date)
Systematic name: RNA-3'-phosphate:RNA ligase (cyclizing, AMP-forming)
Also called: rtcA (gene name); RNA cyclase (ambiguous); RNA-3'-phosphate cyclase (ambiguous)

[Reaction]
  ATP + [RNA]-3'-(3'-phospho-ribonucleoside) = AMP + diphosphate + [RNA]-3'-(2',3'-cyclophospho)-ribonucleoside (overall reaction)
  (1a) ATP + [RNA 3'-phosphate cyclase]-L-histidine = [RNA 3'-phosphate cyclase]-Ntau-(5'-adenylyl)-L-histidine + diphosphate
  (1b) [RNA 3'-phosphate cyclase]-Ntau-(5'-adenylyl)-L-histidine + [RNA]-3'-(3'-phospho-ribonucleoside) = [RNA 3'-phosphate cyclase]-L-histidine + [RNA]-3'-ribonucleoside-3'-(5'-diphosphoadenosine)
  (1c) [RNA]-3'-ribonucleoside-3'-(5'-diphosphoadenosine) = [RNA]-3'-(2',3'-cyclophospho)-ribonucleoside + AMP

[Reactions in KEGG]
  ATP + RNA 3'-terminal-phosphate <=> AMP + Diphosphate + RNA terminal-2',3'-cyclic-phosphate (R04274)

[Substrates]
  ATP; [RNA]-3'-(3'-phospho-ribonucleoside); [RNA 3'-phosphate cyclase]-L-histidine; [RNA 3'-phosphate cyclase]-Ntau-(5'-adenylyl)-L-histidine; [RNA]-3'-ribonucleoside-3'-(5'-diphosphoadenosine)

[Products]
  AMP; diphosphate; [RNA]-3'-(2',3'-cyclophospho)-ribonucleoside; [RNA 3'-phosphate cyclase]-Ntau-(5'-adenylyl)-L-histidine; [RNA 3'-phosphate cyclase]-L-histidine; [RNA]-3'-ribonucleoside-3'-(5'-diphosphoadenosine)

[Comment]
  The enzyme converts the 3'-terminal phosphate of various RNA substrates into the 2',3'-cyclic phosphodiester in an ATP-dependent reaction. Catalysis occurs by a three-step mechanism, starting with the activation of the enzyme by ATP, forming a phosphoramide bond between adenylate and a histidine residue [5,6]. The adenylate group is then transferred to the 3'-phosphate terminus of the substrate, forming the capped structure [RNA]-3'-(5'-diphosphoadenosine). Finally, the enzyme catalyses an attack of the vicinal O-2' on the 3'-phosphorus, which results in formation of cyclic phosphate and release of the adenylate. The enzyme also has a polynucleotide 5' adenylylation activity [7]. cf. EC 6.5.1.5, RNA 3'-terminal-phosphate cyclase (GTP).

[Orthologs]
  RNA 3'-terminal phosphate cyclase (ATP) (RTCA, rtcA, K01974): human RTCA; E. coli rtcA

[History]
  EC 6.5.1.4 created 1986, modified 1989, modified 2013, modified 2016

[References]
  Filipowicz W et al. RNA 3'-terminal phosphate cyclase activity and RNA ligation in HeLa cell extract. Nucleic Acids Res 11:1405-18 (1983) PMID:6828385
  Reinberg D et al. The enzymatic conversion of 3'-phosphate terminated RNA chains to 2',3'-cyclic phosphate derivatives. J Biol Chem 260:6088-97 (1985) PMID:2581947
  Genschik P et al. The human RNA 3'-terminal phosphate cyclase is a member of a new family of proteins conserved in Eucarya, Bacteria and Archaea. EMBO J 16:2955-67 (1997) PMID:9184239
  Genschik P et al. Characterization of the Escherichia coli RNA 3'-terminal phosphate cyclase and its sigma54-regulated operon. J Biol Chem 273:25516-26 (1998) PMID:9738023
  Billy E et al. Characterization of the adenylation site in the RNA 3'-terminal phosphate cyclase from Escherichia coli. J Biol Chem 274:34955-60 (1999) PMID:10574971
  Tanaka N and Shuman S. Structure-activity relationships in human RNA 3'-phosphate cyclase. RNA 15:1865-74 (2009) PMID:19690099
  Chakravarty AK and Shuman S. RNA 3'-phosphate cyclase (RtcA) catalyzes ligase-like adenylylation of DNA and RNA 5'-monophosphate ends. J Biol Chem 286:4117-22 (2011) PMID:21098490
  Das U and Shuman S. 2'-Phosphate cyclase activity of RtcA: a potential rationale for the operon organization of RtcA with an RNA repair ligase RtcB in Escherichia coli and other bacterial taxa. RNA 19:1355-62 (2013) PMID:23945037
